Target: ATP5PD
Organism: Homo sapiens
Identifier: O75947
Protein name: ATP synthase peripheral stalk subunit d, mitochondrial

Regulation collected from pathway and interaction resources:
1. RBPJ (Recombining binding protein suppressor of hairless) represses transcription of ATP5PD [TFactS; PMID 15979417]
2. Binding partners, no direction known: ATP5PB [HINT, IntAct; PMID 33961781, 37244256, 30021884]; ATP5PF [HINT, IntAct; PMID 33961781, 37244256, 30021884]; GET4 [HPRD, SPIKE; PMID 16169070]

Intercellular roles and location: intracellular, receptor